Pathway: IMP biosynthesis via de novo pathway
Organism: Chlorobaculum parvum (strain DSM 263 / NCIMB 8327) (Chlorobium vibrioforme subsp. thiosulfatophilum)

Class: Purine metabolism

Sub-pathway: 5-amino-1-(5-phospho-D-ribosyl)imidazole from N(2)-formyl-N(1)-(5-phospho-D-ribosyl)glycinamide
Step 1 of 2: Phosphoribosylformylglycinamidine synthase subunit PurQ, gene purQ (Cpar_0818), UniProt B3QMT1, EC 6.3.5.3, 3.5.1.2
  N(2)-formyl-N(1)-(5-phospho-beta-D-ribosyl)glycinamide + L-glutamine + ATP + H2O = 2-formamido-N(1)-(5-O-phospho-beta-D-ribosyl)acetamidine + L-glutamate + ADP + phosphate + H(+) [RHEA:17129]
  L-glutamine + H2O = L-glutamate + NH4(+) [RHEA:15889]
  Location: Cytoplasm
  Evidence for the pathway: by sequence model

Sub-pathway: 5-amino-1-(5-phospho-D-ribosyl)imidazole-4-carboxamide from 5-amino-1-(5-phospho-D-ribosyl)imidazole-4-carboxylate
Step 1 of 2: Phosphoribosylaminoimidazole-succinocarboxamide synthase, gene purC (Cpar_1251), UniProt B3QP02, EC 6.3.2.6
  5-amino-1-(5-phospho-D-ribosyl)imidazole-4-carboxylate + L-aspartate + ATP = (2S)-2-[5-amino-1-(5-phospho-beta-D-ribosyl)imidazole-4-carboxamido]succinate + ADP + phosphate + 2 H(+) [RHEA:22628]
  Evidence for the pathway: by sequence model

Sub-pathway: 5-formamido-1-(5-phospho-D-ribosyl)imidazole-4-carboxamide from 5-amino-1-(5-phospho-D-ribosyl)imidazole-4-carboxamide (10-formyl THF route)
Step 1 of 1: Bifunctional purine biosynthesis protein PurH, gene purH (Cpar_1716), UniProt B3QQA5, EC 2.1.2.3, 3.5.4.10
  (6R)-10-formyltetrahydrofolate + 5-amino-1-(5-phospho-beta-D-ribosyl)imidazole-4-carboxamide = 5-formamido-1-(5-phospho-D-ribosyl)imidazole-4-carboxamide + (6S)-5,6,7,8-tetrahydrofolate [RHEA:22192]
  IMP + H2O = 5-formamido-1-(5-phospho-D-ribosyl)imidazole-4-carboxamide [RHEA:18445]
  Evidence for the pathway: by sequence model

Sub-pathway: IMP from 5-formamido-1-(5-phospho-D-ribosyl)imidazole-4-carboxamide
Step 1 of 1: Bifunctional purine biosynthesis protein PurH, gene purH (Cpar_1716), UniProt B3QQA5, EC 2.1.2.3, 3.5.4.10
  (6R)-10-formyltetrahydrofolate + 5-amino-1-(5-phospho-beta-D-ribosyl)imidazole-4-carboxamide = 5-formamido-1-(5-phospho-D-ribosyl)imidazole-4-carboxamide + (6S)-5,6,7,8-tetrahydrofolate [RHEA:22192]
  IMP + H2O = 5-formamido-1-(5-phospho-D-ribosyl)imidazole-4-carboxamide [RHEA:18445]
  Evidence for the pathway: by sequence model
